Pathway figure: Schematic representation of the DNA repair system for neuroprotection implying that genome stability is sustained on several tumor suppressors
Paper: Roles of PTEN with DNA Repair in Parkinson’s Disease. Mako Ogino, et al. Int J Mol Sci. 2016 Jun;17(6):954. PMC4926487, F3
Possible Homo sapiens genes, matched automatically to the figure's text: PTEN, BRCA1, ATM
Possible Mus musculus genes, matched automatically to the figure's text: Pten, Brca1, Atm

Caption: Schematic representation of the DNA repair system for neuroprotection implying that genome stability is sustained on several tumor suppressors. Examples of the action known to act on the neuron survival pathways are shown. Several dietary modulators linked to this pathway are also demonstrated, whose potential molecular targets may be based on the predominant sites. Note that some critical functions have been omitted for clarity.
